One subsystem of iRC1080, a genome-scale metabolic model of Chlamydomonas reinhardtii: 24 reactions and 7 genes.

reaction | equation | compartment | EC | gene rule | PMID
Acetyl-CoA C-acyltransferase (C6:0) | Acetyl-CoA + Butanoyl-CoA -> 3-Oxohexanoyl-CoA + Coenzyme A | mitochondria | 2.3.1.9, 2.3.1.16 | CRv4_Au5_s17_g7516_t1 | -
3-hydroxyacyl-CoA dehydrogenase (C6:0) | 3-Oxohexanoyl-CoA + H+ + Nicotinamide adenine dinucleotide - reduced <-> (S)-3-Hydroxyhexanoyl-CoA + Nicotinamide adenine dinucleotide | mitochondria | 1.1.1.35, 1.1.1.211 | CRv4_Au5_s16_g6952_t1 or CRv4_Au5_s17_g7577_t1 or CRv4_Au5_s6_g13556_t1 or CRv4_Au5_s6_g13557_t1 | -
Enoyl-CoA hydratase (C6:0) | (S)-3-Hydroxyhexanoyl-CoA <-> H2O + Trans-Hex-2-enoyl-CoA | mitochondria | 4.2.1.17, 4.2.1.74 | CRv4_Au5_s10_g896_t1 | -
Trans-2-enoyl-CoA reductase (NADPH) (C6:0) | H+ + Trans-Hex-2-enoyl-CoA + Nicotinamide adenine dinucleotide phosphate - reduced -> Hexanoyl-CoA (n-C6:0CoA) + Nicotinamide adenine dinucleotide phosphate | mitochondria | 1.3.1.8 | CRv4_Au5_s14_g5362_t1 | -
Acetyl-CoA C-acyltransferase (C8:0) | Acetyl-CoA + Hexanoyl-CoA (n-C6:0CoA) -> 3-Oxooctanoyl-CoA + Coenzyme A | mitochondria | 2.3.1.9 | CRv4_Au5_s17_g7516_t1 | -
3-hydroxyacyl-CoA dehydrogenase (C8:0) | 3-Oxooctanoyl-CoA + H+ + Nicotinamide adenine dinucleotide - reduced <-> (S)-3-Hydroxyoctanoyl-CoA + Nicotinamide adenine dinucleotide | mitochondria | 1.1.1.35, 1.1.1.211 | CRv4_Au5_s16_g6952_t1 or CRv4_Au5_s17_g7577_t1 or CRv4_Au5_s6_g13556_t1 or CRv4_Au5_s6_g13557_t1 | -
Enoyl-CoA hydratase (C8:0) | (S)-3-Hydroxyoctanoyl-CoA <-> H2O + Trans-Oct-2-enoyl-CoA | mitochondria | 4.2.1.17, 4.2.1.74 | CRv4_Au5_s10_g896_t1 | -
Trans-2-enoyl-CoA reductase (NADPH) (C8:0) | H+ + Nicotinamide adenine dinucleotide phosphate - reduced + Trans-Oct-2-enoyl-CoA -> Nicotinamide adenine dinucleotide phosphate + Octanoyl-CoA (n-C8:0CoA) | mitochondria | 1.3.1.38, 1.3.1.8 | CRv4_Au5_s14_g5362_t1 | -
Acetyl-CoA C-acyltransferase (C10:0) | Acetyl-CoA + Octanoyl-CoA (n-C8:0CoA) -> 3-Oxodecanoyl-CoA + Coenzyme A | mitochondria | 2.3.1.9, 2.3.1.16 | CRv4_Au5_s17_g7516_t1 | -
3-hydroxyacyl-CoA dehydrogenase (C10:0) | 3-Oxodecanoyl-CoA + H+ + Nicotinamide adenine dinucleotide - reduced <-> (S)-3-Hydroxydecanoyl-CoA + Nicotinamide adenine dinucleotide | mitochondria | 1.1.1.35, 1.1.1.211 | CRv4_Au5_s16_g6952_t1 or CRv4_Au5_s17_g7577_t1 or CRv4_Au5_s6_g13556_t1 or CRv4_Au5_s6_g13557_t1 | -
Enoyl-CoA hydratase (C10:0) | (S)-3-Hydroxydecanoyl-CoA <-> Trans-Dec-2-enoyl-CoA + H2O | mitochondria | 4.2.1.17, 4.2.1.74 | CRv4_Au5_s10_g896_t1 | -
Trans-2-enoyl-CoA reductase (NADPH) (C10:0) | Trans-Dec-2-enoyl-CoA + H+ + Nicotinamide adenine dinucleotide phosphate - reduced -> Decanoyl-CoA (n-C10:0CoA) + Nicotinamide adenine dinucleotide phosphate | mitochondria | 1.3.1.8 | CRv4_Au5_s14_g5362_t1 | -
Acetyl-CoA C-acyltransferase (C12:0) | Acetyl-CoA + Decanoyl-CoA (n-C10:0CoA) -> 3-Oxododecanoyl-CoA + Coenzyme A | mitochondria | 2.3.1.9 | CRv4_Au5_s17_g7516_t1 | -
3-hydroxyacyl-CoA dehydrogenase (C12:0) | 3-Oxododecanoyl-CoA + H+ + Nicotinamide adenine dinucleotide - reduced <-> (S)-3-Hydroxydodecanoyl-CoA + Nicotinamide adenine dinucleotide | mitochondria | 1.1.1.35, 1.1.1.211 | CRv4_Au5_s16_g6952_t1 or CRv4_Au5_s17_g7577_t1 or CRv4_Au5_s6_g13556_t1 or CRv4_Au5_s6_g13557_t1 | -
Enoyl-CoA hydratase (C12:0) | (S)-3-Hydroxydodecanoyl-CoA <-> Trans-Dodec-2-enoyl-CoA + H2O | mitochondria | 4.2.1.17, 4.2.1.74 | CRv4_Au5_s10_g896_t1 | -
Trans-2-enoyl-CoA reductase (NADPH) (C12:0) | Trans-Dodec-2-enoyl-CoA + H+ + Nicotinamide adenine dinucleotide phosphate - reduced -> Dodecanoyl-CoA (n-C12:0CoA) + Nicotinamide adenine dinucleotide phosphate | mitochondria | 1.3.1.38, 1.3.1.8 | CRv4_Au5_s14_g5362_t1 | -
Acetyl-CoA C-acyltransferase (C14:0) | Acetyl-CoA + Dodecanoyl-CoA (n-C12:0CoA) -> 3-Oxotetradecanoyl-CoA + Coenzyme A | mitochondria | 2.3.1.9, 2.3.1.16 | CRv4_Au5_s17_g7516_t1 | -
3-hydroxyacyl-CoA dehydrogenase (C14:0) | 3-Oxotetradecanoyl-CoA + H+ + Nicotinamide adenine dinucleotide - reduced <-> (S)-3-Hydroxytetradecanoyl-CoA + Nicotinamide adenine dinucleotide | mitochondria | 1.1.1.35, 1.1.1.211 | CRv4_Au5_s16_g6952_t1 or CRv4_Au5_s17_g7577_t1 or CRv4_Au5_s6_g13556_t1 or CRv4_Au5_s6_g13557_t1 | -
Enoyl-CoA hydratase (C14:0) | (S)-3-Hydroxytetradecanoyl-CoA <-> H2O + Trans-Tetradec-2-enoyl-CoA | mitochondria | 4.2.1.17, 4.2.1.74 | CRv4_Au5_s10_g896_t1 | -
Trans-2-enoyl-CoA reductase (NADPH) (C14:0) | H+ + Nicotinamide adenine dinucleotide phosphate - reduced + Trans-Tetradec-2-enoyl-CoA -> Nicotinamide adenine dinucleotide phosphate + Tetradecanoyl-CoA (n-C14:0CoA) | mitochondria | 1.3.1.38, 1.3.1.8 | CRv4_Au5_s14_g5362_t1 | -
Acetyl-CoA C-acyltransferase (C16:0) | Acetyl-CoA + Tetradecanoyl-CoA (n-C14:0CoA) -> 3-Oxohexadecanoyl-CoA + Coenzyme A | mitochondria | 2.3.1.9, 2.3.1.16, 2.3.1.155 | CRv4_Au5_s17_g7516_t1 | -
3-hydroxyacyl-CoA dehydrogenase (C16:0) | 3-Oxohexadecanoyl-CoA + H+ + Nicotinamide adenine dinucleotide - reduced <-> (S)-3-Hydroxyhexadecanoyl-CoA + Nicotinamide adenine dinucleotide | mitochondria | 1.1.1.35, 1.1.1.211 | CRv4_Au5_s16_g6952_t1 or CRv4_Au5_s17_g7577_t1 or CRv4_Au5_s6_g13556_t1 or CRv4_Au5_s6_g13557_t1 | -
Enoyl-CoA hydratase (C16:0) | (S)-3-Hydroxyhexadecanoyl-CoA <-> H2O + Trans-Hexadec-2-enoyl-CoA | mitochondria | 4.2.1.17, 4.2.1.74 | CRv4_Au5_s10_g896_t1 | -
Trans-2-enoyl-CoA reductase (NADPH) (C16:0) | H+ + Trans-Hexadec-2-enoyl-CoA + Nicotinamide adenine dinucleotide phosphate - reduced -> Nicotinamide adenine dinucleotide phosphate + Palmitoyl-CoA (n-C16:0CoA) | mitochondria | 1.3.1.38, 1.3.1.8 | CRv4_Au5_s14_g5362_t1 | -

Subsystem: Fatty acid elongation in mitochondria